Cell Envelope Biosynthesis in Escherichia coli ATCC 8739
Subsystem of iEcolC_1368, a genome-scale metabolic model of Escherichia coli ATCC 8739. It holds 133 reactions and 52 genes.

1. 3-oxoacyl-[acyl-carrier-protein] reductase (n-C4:0), EC 1.1.1.100
   Acetoacetyl-ACP + H+ + Nicotinamide adenine dinucleotide phosphate - reduced ⇌ (3R)-3-Hydroxyacyl-[acyl-carrier protein] + Nicotinamide adenine dinucleotide phosphate  (cytosol)
   Genes: EcolC_2508

2. 3-hydroxyacyl-[acyl-carrier-protein] dehydratase (n-C4:0), EC 4.2.1.58
   (3R)-3-Hydroxyacyl-[acyl-carrier protein] → But-2-enoyl-[acyl-carrier protein] + H2O  (cytosol)
   Genes: EcolC_2642 or EcolC_3480

3. Enoyl-[acyl-carrier-protein] reductase (NADH) (n-C4:0), EC 2.3.1.-
   But-2-enoyl-[acyl-carrier protein] + H+ + Nicotinamide adenine dinucleotide - reduced → Butyryl-ACP (n-C4:0ACP) + Nicotinamide adenine dinucleotide  (cytosol)
   Genes: EcolC_2337

4. 3-oxoacyl-[acyl-carrier-protein] synthase (n-C6:0), EC 2.3.1.86
   Butyryl-ACP (n-C4:0ACP) + H+ + Malonyl-[acyl-carrier protein] → 3-Oxohexanoyl-[acyl-carrier protein] + Acyl carrier protein + CO2  (cytosol)
   Genes: EcolC_2506 or EcolC_1329

5. 3-oxoacyl-[acyl-carrier-protein] reductase (n-C6:0), EC 2.3.1.86, 2.3.1.-, 2.3.1.85, 1.1.1.100
   3-Oxohexanoyl-[acyl-carrier protein] + H+ + Nicotinamide adenine dinucleotide phosphate - reduced ⇌ (R)-3-Hydroxyhexanoyl-[acyl-carrier protein] + Nicotinamide adenine dinucleotide phosphate  (cytosol)
   Genes: EcolC_2508

6. 3-hydroxyacyl-[acyl-carrier-protein] dehydratase (n-C6:0), EC 2.3.1.85, 4.2.1.58, 2.3.1.86, 4.2.1.59, 2.3.1.-
   (R)-3-Hydroxyhexanoyl-[acyl-carrier protein] → H2O + Trans-Hex-2-enoyl-[acyl-carrier protein]  (cytosol)
   Genes: EcolC_2642 or EcolC_3480

7. Enoyl-[acyl-carrier-protein] reductase (NADH) (n-C6:0), EC 2.3.1.-
   H+ + Nicotinamide adenine dinucleotide - reduced + Trans-Hex-2-enoyl-[acyl-carrier protein] → Hexanoyl-ACP (n-C6:0ACP) + Nicotinamide adenine dinucleotide  (cytosol)
   Genes: EcolC_2337

8. 3-oxoacyl-[acyl-carrier-protein] synthase (n-C8:0), EC 2.3.1.86
   H+ + Hexanoyl-ACP (n-C6:0ACP) + Malonyl-[acyl-carrier protein] → 3-Oxooctanoyl-[acyl-carrier protein] + Acyl carrier protein + CO2  (cytosol)
   Genes: EcolC_1329 or EcolC_2506

9. 3-oxoacyl-[acyl-carrier-protein] reductase (n-C8:0), EC 2.3.1.86, 2.3.1.-, 2.3.1.85, 1.1.1.100
   3-Oxooctanoyl-[acyl-carrier protein] + H+ + Nicotinamide adenine dinucleotide phosphate - reduced ⇌ (R)-3-Hydroxyoctanoyl-[acyl-carrier protein] + Nicotinamide adenine dinucleotide phosphate  (cytosol)
   Genes: EcolC_2508

10. 3-hydroxyacyl-[acyl-carrier-protein] dehydratase (n-C8:0), EC 2.3.1.85, 4.2.1.58, 2.3.1.86, 4.2.1.61, 4.2.1.59, 2.3.1.-
   (R)-3-Hydroxyoctanoyl-[acyl-carrier protein] → H2O + Trans-Oct-2-enoyl-[acyl-carrier protein]  (cytosol)
   Genes: EcolC_2642 or EcolC_3480

11. Enoyl-[acyl-carrier-protein] reductase (NADH) (n-C8:0), EC 2.3.1.-
   H+ + Nicotinamide adenine dinucleotide - reduced + Trans-Oct-2-enoyl-[acyl-carrier protein] → Nicotinamide adenine dinucleotide + Octanoyl-ACP (n-C8:0ACP)  (cytosol)
   Genes: EcolC_2337

12. 3-oxoacyl-[acyl-carrier-protein] synthase (n-C10:0), EC 2.3.1.86
   H+ + Malonyl-[acyl-carrier protein] + Octanoyl-ACP (n-C8:0ACP) → 3-Oxodecanoyl-[acyl-carrier protein] + Acyl carrier protein + CO2  (cytosol)
   Genes: EcolC_1329 or EcolC_2506

13. 3-oxoacyl-[acyl-carrier-protein] reductase (n-C10:0), EC 2.3.1.86, 2.3.1.-, 2.3.1.85, 1.1.1.100
   3-Oxodecanoyl-[acyl-carrier protein] + H+ + Nicotinamide adenine dinucleotide phosphate - reduced ⇌ (R)-3-Hydroxydecanoyl-[acyl-carrier protein] + Nicotinamide adenine dinucleotide phosphate  (cytosol)
   Genes: EcolC_2508

14. 3-hydroxyacyl-[acyl-carrier-protein] dehydratase (n-C10:0), EC 2.3.1.85, 4.2.1.58, 4.2.1.60, 2.3.1.86, 4.2.1.61, 4.2.1.59, 2.3.1.-
   (R)-3-Hydroxydecanoyl-[acyl-carrier protein] → H2O + Trans-Dec-2-enoyl-[acyl-carrier protein]  (cytosol)
   Genes: EcolC_2642 or EcolC_3480

15. Enoyl-[acyl-carrier-protein] reductase (NADH) (n-C10:0), EC 2.3.1.-
   H+ + Nicotinamide adenine dinucleotide - reduced + Trans-Dec-2-enoyl-[acyl-carrier protein] → Decanoyl-ACP (n-C10:0ACP) + Nicotinamide adenine dinucleotide  (cytosol)
   Genes: EcolC_2337

16. 3-oxoacyl-[acyl-carrier-protein] synthase (n-C12:0), EC 2.3.1.86
   Decanoyl-ACP (n-C10:0ACP) + H+ + Malonyl-[acyl-carrier protein] → 3-Oxododecanoyl-[acyl-carrier protein] + Acyl carrier protein + CO2  (cytosol)
   Genes: EcolC_2506 or EcolC_1329

17. 3-oxoacyl-[acyl-carrier-protein] reductase (n-C12:0), EC 2.3.1.86, 2.3.1.-, 2.3.1.85, 1.1.1.100
   3-Oxododecanoyl-[acyl-carrier protein] + H+ + Nicotinamide adenine dinucleotide phosphate - reduced ⇌ (R)-3-Hydroxydodecanoyl-[acyl-carrier protein] + Nicotinamide adenine dinucleotide phosphate  (cytosol)
   Genes: EcolC_2508

18. 3-hydroxyacyl-[acyl-carrier-protein] dehydratase (n-C12:0), EC 2.3.1.85, 4.2.1.58, 4.2.1.60, 2.3.1.86, 4.2.1.61, 4.2.1.59, 2.3.1.-
   (R)-3-Hydroxydodecanoyl-[acyl-carrier protein] → H2O + Trans-Dodec-2-enoyl-[acyl-carrier protein]  (cytosol)
   Genes: EcolC_3480 or EcolC_2642

19. Enoyl-[acyl-carrier-protein] reductase (NADH) (n-C12:0), EC 2.3.1.-
   H+ + Nicotinamide adenine dinucleotide - reduced + Trans-Dodec-2-enoyl-[acyl-carrier protein] → Dodecanoyl-ACP (n-C12:0ACP) + Nicotinamide adenine dinucleotide  (cytosol)
   Genes: EcolC_2337

20. 3-oxoacyl-[acyl-carrier-protein] synthase (n-C14:0), EC 2.3.1.86
   Dodecanoyl-ACP (n-C12:0ACP) + H+ + Malonyl-[acyl-carrier protein] → 3-Oxotetradecanoyl-[acyl-carrier protein] + Acyl carrier protein + CO2  (cytosol)
   Genes: EcolC_1329 or EcolC_2506

21. 3-oxoacyl-[acyl-carrier-protein] reductase (n-C14:0), EC 2.3.1.86, 2.3.1.-, 2.3.1.85, 1.1.1.100
   3-Oxotetradecanoyl-[acyl-carrier protein] + H+ + Nicotinamide adenine dinucleotide phosphate - reduced ⇌ (R)-3-Hydroxytetradecanoyl-[acyl-carrier protein] + Nicotinamide adenine dinucleotide phosphate  (cytosol)
   Genes: EcolC_2508

22. 3-hydroxyacyl-[acyl-carrier-protein] dehydratase (n-C14:0), EC 2.3.1.85, 2.3.1.86, 4.2.1.61, 4.2.1.59, 2.3.1.-
   (R)-3-Hydroxytetradecanoyl-[acyl-carrier protein] → H2O + Trans-Tetradec-2-enoyl-[acyl-carrier protein]  (cytosol)
   Genes: EcolC_2642 or EcolC_3480

23. Enoyl-[acyl-carrier-protein] reductase (NADH) (n-C14:0), EC 2.3.1.-
   H+ + Nicotinamide adenine dinucleotide - reduced + Trans-Tetradec-2-enoyl-[acyl-carrier protein] → Myristoyl-ACP (n-C14:0ACP) + Nicotinamide adenine dinucleotide  (cytosol)
   Genes: EcolC_2337

24. 3-oxoacyl-[acyl-carrier-protein] synthase (n-C16:0), EC 2.3.1.86
   H+ + Malonyl-[acyl-carrier protein] + Myristoyl-ACP (n-C14:0ACP) → 3-Oxohexadecanoyl-[acyl-carrier protein] + Acyl carrier protein + CO2  (cytosol)
   Genes: EcolC_1329 or EcolC_2506

25. 3-oxoacyl-[acyl-carrier-protein] reductase (n-C16:0), EC 2.3.1.86, 2.3.1.-, 2.3.1.85, 1.1.1.100
   3-Oxohexadecanoyl-[acyl-carrier protein] + H+ + Nicotinamide adenine dinucleotide phosphate - reduced ⇌ R-3-hydroxypalmitoyl-[acyl-carrier protein] + Nicotinamide adenine dinucleotide phosphate  (cytosol)
   Genes: EcolC_2508

26. 3-hydroxyacyl-[acyl-carrier-protein] dehydratase (n-C16:0), EC 2.3.1.85, 2.3.1.86, 4.2.1.61, 4.2.1.59, 2.3.1.-
   R-3-hydroxypalmitoyl-[acyl-carrier protein] → H2O + Trans-Hexadec-2-enoyl-[acyl-carrier protein]  (cytosol)
   Genes: EcolC_2642 or EcolC_3480

27. Enoyl-[acyl-carrier-protein] reductase (NADH) (n-C16:0), EC 1.3.1.9
   H+ + Nicotinamide adenine dinucleotide - reduced + Trans-Hexadec-2-enoyl-[acyl-carrier protein] → Nicotinamide adenine dinucleotide + Palmitoyl-ACP (n-C16:0ACP)  (cytosol)
   Genes: EcolC_2337

28. 3-oxoacyl-[acyl-carrier-protein] synthase (n-C18:0), EC 2.3.1.41
   H+ + Malonyl-[acyl-carrier protein] + Palmitoyl-ACP (n-C16:0ACP) → 3-Oxooctadecanoyl-[acyl-carrier protein] + Acyl carrier protein + CO2  (cytosol)
   Genes: EcolC_2506 or EcolC_1329

29. 3-oxoacyl-[acyl-carrier-protein] reductase (n-C18:0), EC 1.1.1.100
   3-Oxooctadecanoyl-[acyl-carrier protein] + H+ + Nicotinamide adenine dinucleotide phosphate - reduced ⇌ (R)-3-Hydroxyoctadecanoyl-[acyl-carrier protein] + Nicotinamide adenine dinucleotide phosphate  (cytosol)
   Genes: EcolC_2508

30. 3-hydroxyacyl-[acyl-carrier-protein] dehydratase (n-C18:0), EC 4.2.1.61, 4.2.1.-, 2.3.1.-
   (R)-3-Hydroxyoctadecanoyl-[acyl-carrier protein] → H2O + Trans-octadec-2-enoyl-[acyl-carrier protein]  (cytosol)
   Genes: EcolC_2642 or EcolC_3480

31. Enoyl-[acyl-carrier-protein] reductase (NADH) (n-C18:0), EC 1.3.1.9
   H+ + Nicotinamide adenine dinucleotide - reduced + Trans-octadec-2-enoyl-[acyl-carrier protein] → Nicotinamide adenine dinucleotide + Octadecanoyl-ACP (n-C18:0ACP)  (cytosol)
   Genes: EcolC_2337

32. Enoyl-[acyl-carrier-protein] reductase (NADPH) (n-C18:0), EC 1.3.1.10
   H+ + Nicotinamide adenine dinucleotide phosphate - reduced + Trans-octadec-2-enoyl-[acyl-carrier protein] → Nicotinamide adenine dinucleotide phosphate + Octadecanoyl-ACP (n-C18:0ACP)  (cytosol)
   Genes: EcolC_2337

33. Acyl-[acyl-carrier-protein] synthetase (n-C14:0), EC 6.2.1.20
   Acyl carrier protein + ATP + Tetradecanoate (n-C14:0) → AMP + Myristoyl-ACP (n-C14:0ACP) + Diphosphate  (cytosol)
   Genes: EcolC_0879 and EcolC_2507

34. Fatty-acyl-ACP hydrolase, EC 3.1.2.14
   H2O + Myristoyl-ACP (n-C14:0ACP) → Acyl carrier protein + H+ + Tetradecanoate (n-C14:0)  (cytosol)
   Genes: EcolC_3229

35. Acyl-[acyl-carrier-protein] synthetase  (n-C14:1), EC 6.2.1.20
   Acyl carrier protein + ATP + Tetradecenoate (n-C14:1) → AMP + Diphosphate + Cis-tetradec-7-enoyl-[acyl-carrier protein] (n-C14:1)  (cytosol)
   Genes: EcolC_0879 and EcolC_2507

36. 3-oxoacyl-[acyl-carrier-protein] synthase (n-C16:1), EC 2.3.1.41
   H+ + Malonyl-[acyl-carrier protein] + Cis-tetradec-7-enoyl-[acyl-carrier protein] (n-C14:1) → 3-oxo-cis-palm-9-eoyl-[acyl-carrier protein] + Acyl carrier protein + CO2  (cytosol)
   Genes: EcolC_1329

37. 3-oxoacyl-[acyl-carrier-protein] reductase (n-C16:1), EC 1.1.1.100
   3-oxo-cis-palm-9-eoyl-[acyl-carrier protein] + H+ + Nicotinamide adenine dinucleotide phosphate - reduced → (R)-3-hydroxy-cis-palm-9-eoyl-[acyl-carrier protein] + Nicotinamide adenine dinucleotide phosphate  (cytosol)
   Genes: EcolC_2508

38. 3-hydroxyacyl-[acyl-carrier-protein] dehydratase (n-C16:1), EC 4.2.1.61
   (R)-3-hydroxy-cis-palm-9-eoyl-[acyl-carrier protein] → H2O + Trans-3-cis-9-palmitoleoyl-[acyl-carrier protein]  (cytosol)
   Genes: EcolC_3480 or EcolC_2642

39. Enoyl-[acyl-carrier-protein] reductase (NADH) (n-C16:1), EC 1.3.1.9
   H+ + Nicotinamide adenine dinucleotide - reduced + Trans-3-cis-9-palmitoleoyl-[acyl-carrier protein] → Cis-hexadec-9-enoyl-[acyl-carrier protein] (n-C16:1) + Nicotinamide adenine dinucleotide  (cytosol)
   Genes: EcolC_2337

40. 3-oxoacyl-[acyl-carrier-protein] synthase (n-C18:1), EC 2.3.1.179
   H+ + Cis-hexadec-9-enoyl-[acyl-carrier protein] (n-C16:1) + Malonyl-[acyl-carrier protein] → 3-oxo-cis-vacc-11-enoyl-[acyl-carrier protein] + Acyl carrier protein + CO2  (cytosol)
   Genes: EcolC_2506

41. 3-oxoacyl-[acyl-carrier-protein] reductase (n-C18:1), EC 1.1.1.100
   3-oxo-cis-vacc-11-enoyl-[acyl-carrier protein] + H+ + Nicotinamide adenine dinucleotide phosphate - reduced → (R)-3-hydroxy-cis-vacc-11-enoyl-[acyl-carrier protein] + Nicotinamide adenine dinucleotide phosphate  (cytosol)
   Genes: EcolC_2508

42. 3-hydroxyacyl-[acyl-carrier-protein] dehydratase (n-C18:1), EC 4.2.1.61
   (R)-3-hydroxy-cis-vacc-11-enoyl-[acyl-carrier protein] → H2O + Trans-3-cis-11-vacceoyl-[acyl-carrier protein]  (cytosol)
   Genes: EcolC_2642 or EcolC_3480

43. Enoyl-[acyl-carrier-protein] reductase (NADH) (n-C18:1), EC 1.3.1.9
   H+ + Nicotinamide adenine dinucleotide - reduced + Trans-3-cis-11-vacceoyl-[acyl-carrier protein] → Nicotinamide adenine dinucleotide + Cis-octadec-11-enoyl-[acyl-carrier protein] (n-C18:1)  (cytosol)
   Genes: EcolC_2337

44. Enoyl-[acyl-carrier-protein] reductase (NADPH) (n-C18:1), EC 1.3.1.10
   H+ + Nicotinamide adenine dinucleotide phosphate - reduced + Trans-3-cis-11-vacceoyl-[acyl-carrier protein] → Nicotinamide adenine dinucleotide phosphate + Cis-octadec-11-enoyl-[acyl-carrier protein] (n-C18:1)  (cytosol)
   Genes: EcolC_2337

45. Acyl-[acyl-carrier-protein] synthetase  (n-C16:0), EC 6.2.1.20
   Acyl carrier protein + ATP + Hexadecanoate (n-C16:0) → AMP + Palmitoyl-ACP (n-C16:0ACP) + Diphosphate  (cytosol)
   Genes: EcolC_0879 and EcolC_2507

46. Fatty-acyl-ACP hydrolase, EC 3.1.2.14
   H2O + Palmitoyl-ACP (n-C16:0ACP) → Acyl carrier protein + H+ + Hexadecanoate (n-C16:0)  (cytosol)
   Genes: EcolC_3229

47. Acyl-[acyl-carrier-protein] synthetase  (n-C16:1)
   Acyl carrier protein + ATP + Hexadecenoate (n-C16:1) → AMP + Cis-hexadec-9-enoyl-[acyl-carrier protein] (n-C16:1) + Diphosphate  (cytosol)
   Genes: EcolC_0879 and EcolC_2507

48. Fatty-acyl-ACP hydrolase, EC 3.1.2.14
   H2O + Cis-hexadec-9-enoyl-[acyl-carrier protein] (n-C16:1) → Acyl carrier protein + H+ + Hexadecenoate (n-C16:1)  (cytosol)
   Genes: EcolC_3229

49. Acyl-[acyl-carrier-protein] synthetase  (n-C18:1)
   Acyl carrier protein + ATP + Octadecenoate (n-C18:1) → AMP + Cis-octadec-11-enoyl-[acyl-carrier protein] (n-C18:1) + Diphosphate  (cytosol)
   Genes: EcolC_0879 and EcolC_2507

50. Acyl-[acyl-carrier-protein] synthetase  (n-C18:0), EC 6.2.1.20
   Acyl carrier protein + ATP + Octadecanoate (n-C18:0) → AMP + Octadecanoyl-ACP (n-C18:0ACP) + Diphosphate  (cytosol)
   Genes: EcolC_0879 and EcolC_2507

51. Acyl-[acyl-carrier-protein] synthetase  (n-C12:0), EC 6.2.1.
   Acyl carrier protein + ATP + Dodecanoate (n-C12:0) → AMP + Dodecanoyl-ACP (n-C12:0ACP) + Diphosphate  (cytosol)
   Genes: EcolC_0879 and EcolC_2507

52. Fatty-acyl-ACP hydrolase, EC 3.1.2.21
   Dodecanoyl-ACP (n-C12:0ACP) + H2O → Acyl carrier protein + Dodecanoate (n-C12:0) + H+  (cytosol)
   Genes: EcolC_3229

53. Acyl-[acyl-carrier-protein] synthetase  (n-C10:0), EC 6.2.1.20
   Acyl carrier protein + ATP + Decanoate (n-C10:0) → AMP + Decanoyl-ACP (n-C10:0ACP) + Diphosphate  (cytosol)
   Genes: EcolC_0879 and EcolC_2507

54. Fatty-acyl-ACP hydrolase, EC 3.1.2.21
   Decanoyl-ACP (n-C10:0ACP) + H2O → Acyl carrier protein + Decanoate (n-C10:0) + H+  (cytosol)
   Genes: EcolC_3229

55. Acyl-[acyl-carrier-protein] synthetase  (n-C8:0), EC 6.2.1.
   Acyl carrier protein + ATP + Octanoate (n-C8:0) → AMP + Octanoyl-ACP (n-C8:0ACP) + Diphosphate  (cytosol)
   Genes: EcolC_0879 and EcolC_2507

56. Fatty-acyl-ACP hydrolase, EC 3.1.2.21
   H2O + Octanoyl-ACP (n-C8:0ACP) → Acyl carrier protein + H+ + Octanoate (n-C8:0)  (cytosol)
   Genes: EcolC_3229

57. Enoyl-[acyl-carrier-protein] reductase (NADPH) (n-C16:1), EC 1.3.1.10
   H+ + Nicotinamide adenine dinucleotide phosphate - reduced + Trans-3-cis-9-palmitoleoyl-[acyl-carrier protein] → Cis-hexadec-9-enoyl-[acyl-carrier protein] (n-C16:1) + Nicotinamide adenine dinucleotide phosphate  (cytosol)
   Genes: EcolC_2337

58. Fatty-acyl-ACP hydrolase, EC 3.1.2.14
   H2O + Cis-tetradec-7-enoyl-[acyl-carrier protein] (n-C14:1) → Acyl carrier protein + H+ + Tetradecenoate (n-C14:1)  (cytosol)
   Genes: EcolC_3229

59. Enoyl-[acyl-carrier-protein] reductase (NADPH) (n-C16:0), EC 1.3.1.10
   H+ + Nicotinamide adenine dinucleotide phosphate - reduced + Trans-Hexadec-2-enoyl-[acyl-carrier protein] → Nicotinamide adenine dinucleotide phosphate + Palmitoyl-ACP (n-C16:0ACP)  (cytosol)
   Genes: EcolC_2337

60. Enoyl-[acyl-carrier-protein] reductase (NADPH) (n-C14:0), EC 2.3.1.86
   H+ + Nicotinamide adenine dinucleotide phosphate - reduced + Trans-Tetradec-2-enoyl-[acyl-carrier protein] → Myristoyl-ACP (n-C14:0ACP) + Nicotinamide adenine dinucleotide phosphate  (cytosol)
   Genes: EcolC_2337

61. Enoyl-[acyl-carrier-protein] reductase (NADPH) (n-C12:0), EC 2.3.1.86
   H+ + Nicotinamide adenine dinucleotide phosphate - reduced + Trans-Dodec-2-enoyl-[acyl-carrier protein] → Dodecanoyl-ACP (n-C12:0ACP) + Nicotinamide adenine dinucleotide phosphate  (cytosol)
   Genes: EcolC_2337

62. Enoyl-[acyl-carrier-protein] reductase (NADPH) (n-C10:0), EC 2.3.1.86
   H+ + Nicotinamide adenine dinucleotide phosphate - reduced + Trans-Dec-2-enoyl-[acyl-carrier protein] → Decanoyl-ACP (n-C10:0ACP) + Nicotinamide adenine dinucleotide phosphate  (cytosol)
   Genes: EcolC_2337

63. Trans-2-decenoyl-ACP isomerase
   Trans-Dec-2-enoyl-[acyl-carrier protein] ⇌ Cis-dec-3-enoyl-[acyl-carrier protein] (n-C10:1)  (cytosol)
   Genes: EcolC_2642

64. 3-oxoacyl-[acyl-carrier-protein] synthase (n-C12:1), EC 2.3.1.41
   Cis-dec-3-enoyl-[acyl-carrier protein] (n-C10:1) + H+ + Malonyl-[acyl-carrier protein] → 3-oxo-cis-dodec-5-enoyl-[acyl-carrier protein] + Acyl carrier protein + CO2  (cytosol)
   Genes: EcolC_1329

65. 3-oxoacyl-[acyl-carrier-protein] reductase (n-C12:1), EC 1.1.1.100
   3-oxo-cis-dodec-5-enoyl-[acyl-carrier protein] + H+ + Nicotinamide adenine dinucleotide phosphate - reduced → (R)-3-hydroxy-cis-dodec-5-enoyl-[acyl-carrier protein] + Nicotinamide adenine dinucleotide phosphate  (cytosol)
   Genes: EcolC_2508

66. 3-hydroxyacyl-[acyl-carrier-protein] dehydratase (n-C12:1), EC 4.2.1.61
   (R)-3-hydroxy-cis-dodec-5-enoyl-[acyl-carrier protein] → H2O + Trans-3-cis-5-dodecenoyl-[acyl-carrier protein]  (cytosol)
   Genes: EcolC_3480 or EcolC_2642

67. Enoyl-[acyl-carrier-protein] reductase (NADH) (n-C12:1), EC 1.3.1.9
   H+ + Nicotinamide adenine dinucleotide - reduced + Trans-3-cis-5-dodecenoyl-[acyl-carrier protein] → Cis-dodec-5-enoyl-[acyl-carrier protein] (n-C12:1) + Nicotinamide adenine dinucleotide  (cytosol)
   Genes: EcolC_2337

68. 3-oxoacyl-[acyl-carrier-protein] synthase (n-C14:1), EC 2.3.1.41
   Cis-dodec-5-enoyl-[acyl-carrier protein] (n-C12:1) + H+ + Malonyl-[acyl-carrier protein] → 3-oxo-cis-myristol-7-eoyl-[acyl-carrier protein] + Acyl carrier protein + CO2  (cytosol)
   Genes: EcolC_1329

69. 3-oxoacyl-[acyl-carrier-protein] reductase (n-C14:1), EC 1.1.1.100
   3-oxo-cis-myristol-7-eoyl-[acyl-carrier protein] + H+ + Nicotinamide adenine dinucleotide phosphate - reduced → (R)-3-hydroxy-cis-myristol-7-eoyl-[acyl-carrier protein] + Nicotinamide adenine dinucleotide phosphate  (cytosol)
   Genes: EcolC_2508

70. 3-hydroxyacyl-[acyl-carrier-protein] dehydratase (n-C14:1), EC 4.2.1.61
   (R)-3-hydroxy-cis-myristol-7-eoyl-[acyl-carrier protein] → H2O + Trans-3-cis-7-myristoleoyl-[acyl-carrier protein]  (cytosol)
   Genes: EcolC_2642 or EcolC_3480

71. Enoyl-[acyl-carrier-protein] reductase (NADH) (n-C14:1), EC 1.3.1.9
   H+ + Nicotinamide adenine dinucleotide - reduced + Trans-3-cis-7-myristoleoyl-[acyl-carrier protein] → Nicotinamide adenine dinucleotide + Cis-tetradec-7-enoyl-[acyl-carrier protein] (n-C14:1)  (cytosol)
   Genes: EcolC_2337

72. Enoyl-[acyl-carrier-protein] reductase (NADPH) (n-C14:1), EC 1.3.1.10
   H+ + Nicotinamide adenine dinucleotide phosphate - reduced + Trans-3-cis-7-myristoleoyl-[acyl-carrier protein] → Nicotinamide adenine dinucleotide phosphate + Cis-tetradec-7-enoyl-[acyl-carrier protein] (n-C14:1)  (cytosol)
   Genes: EcolC_2337

73. Enoyl-[acyl-carrier-protein] reductase (NADPH) (n-C12:1), EC 1.3.1.10
   H+ + Nicotinamide adenine dinucleotide phosphate - reduced + Trans-3-cis-5-dodecenoyl-[acyl-carrier protein] → Cis-dodec-5-enoyl-[acyl-carrier protein] (n-C12:1) + Nicotinamide adenine dinucleotide phosphate  (cytosol)
   Genes: EcolC_2337

74. Enoyl-[acyl-carrier-protein] reductase (NADPH) (n-C8:0), EC 2.3.1.86
   H+ + Nicotinamide adenine dinucleotide phosphate - reduced + Trans-Oct-2-enoyl-[acyl-carrier protein] → Nicotinamide adenine dinucleotide phosphate + Octanoyl-ACP (n-C8:0ACP)  (cytosol)
   Genes: EcolC_2337

75. Enoyl-[acyl-carrier-protein] reductase (NADPH) (n-C6:0), EC 2.3.1.86
   H+ + Nicotinamide adenine dinucleotide phosphate - reduced + Trans-Hex-2-enoyl-[acyl-carrier protein] → Hexanoyl-ACP (n-C6:0ACP) + Nicotinamide adenine dinucleotide phosphate  (cytosol)
   Genes: EcolC_2337

76. Enoyl-[acyl-carrier-protein] reductase (NADPH) (n-C4:0), EC 2.3.1.86
   But-2-enoyl-[acyl-carrier protein] + H+ + Nicotinamide adenine dinucleotide phosphate - reduced → Butyryl-ACP (n-C4:0ACP) + Nicotinamide adenine dinucleotide phosphate  (cytosol)
   Genes: EcolC_2337

77. D-alanine-D-alanine ligase (reversible), EC 6.3.2.4
   2 D-Alanine + ATP ⇌ ADP + D-Alanyl-D-alanine + H+ + Phosphate  (cytosol)
   Genes: EcolC_3251 or EcolC_3565

78. UDP-N-acetylmuramoyl-L-alanyl-D-glutamyl-meso-2,6-diaminopimeloyl-D-alanyl-D-alanine synthetase, EC 6.3.2.10
   D-Alanyl-D-alanine + ATP + UDP-N-acetylmuramoyl-L-alanyl-D-gamma-glutamyl-meso-2,6-diaminopimelate → ADP + H+ + Phosphate + UDP-N-acetylmuramoyl-L-alanyl-D-glutamyl-meso-2,6-diaminopimeloyl-D-alanyl-D-alanine  (cytosol)
   Genes: EcolC_3571

79. Phospho-N-acetylmuramoyl-pentapeptide-transferase (meso-2,6-diaminopimelate), EC 2.7.8.13
   Undecaprenyl phosphate + UDP-N-acetylmuramoyl-L-alanyl-D-glutamyl-meso-2,6-diaminopimeloyl-D-alanyl-D-alanine → Undecaprenyl-diphospho-N-acetylmuramoyl-L-alanyl-D-glutamyl-meso-2,6-diaminopimeloyl-D-alanyl-D-alanine + UMP  (cytosol)
   Genes: EcolC_3570

80. UDP-N-acetylglucosamine-N-acetylmuramyl-(pentapeptide)pyrophosphoryl-undecaprenol N-acetylglucosamine transferase, EC 2.4.1.227
   UDP-N-acetyl-D-glucosamine + Undecaprenyl-diphospho-N-acetylmuramoyl-L-alanyl-D-glutamyl-meso-2,6-diaminopimeloyl-D-alanyl-D-alanine → H+ + Undecaprenyl-diphospho-N-acetylmuramoyl-(N-acetylglucosamine)-L-ala-D-glu-meso-2,6-diaminopimeloyl-D-ala-D-ala + UDP  (cytosol)
   Genes: EcolC_3567

81. Ethanolamine ammonia-lyase, EC 4.3.1.7
   Ethanolamine → Acetaldehyde + Ammonium  (cytosol)
   Genes: EcolC_1239 and EcolC_1238

82. Fatty-acid-CoA ligase (decanoate transport via vectoral Co-A coupling)
   ATP [cytosol] + Coenzyme A [cytosol] + Decanoate (n-C10:0) [periplasm] + H+ [periplasm] → AMP [cytosol] + Decanoyl-CoA (n-C10:0CoA) [cytosol] + H+ [cytosol] + Diphosphate [cytosol]
   Genes: EcolC_1828 or EcolC_1930

83. Fatty-acid-CoA thioesterase (decanoate), EC 3.1.2.2
   Decanoyl-CoA (n-C10:0CoA) + H2O → Coenzyme A + Decanoate (n-C10:0) + H+  (cytosol)
   Genes: EcolC_3163

84. Fatty-acid-CoA ligase (dodecanoate transport via vectoral Co-A coupling)
   ATP [cytosol] + Coenzyme A [cytosol] + Dodecanoate (n-C12:0) [periplasm] + H+ [periplasm] → AMP [cytosol] + Dodecanoyl-CoA (n-C12:0CoA) [cytosol] + H+ [cytosol] + Diphosphate [cytosol]
   Genes: EcolC_1930 or EcolC_1828

85. Fatty-acid-CoA thioesterase (dodecanoate), EC 3.1.2.2
   Dodecanoyl-CoA (n-C12:0CoA) + H2O → Coenzyme A + Dodecanoate (n-C12:0) + H+  (cytosol)
   Genes: EcolC_3163

86. Fatty-acid-CoA ligase (tetradecanoate transport via vectoral Co-A coupling)
   ATP [cytosol] + Coenzyme A [cytosol] + H+ [periplasm] + Tetradecanoate (n-C14:0) [periplasm] → AMP [cytosol] + H+ [cytosol] + Diphosphate [cytosol] + Tetradecanoyl-CoA (n-C14:0CoA) [cytosol]
   Genes: EcolC_1930 or EcolC_1828

87. Fatty-acid-CoA thioesterase (tetradecanoate), EC 3.1.2.2
   H2O + Tetradecanoyl-CoA (n-C14:0CoA) → Coenzyme A + H+ + Tetradecanoate (n-C14:0)  (cytosol)
   Genes: EcolC_3163

88. Fatty-acid-CoA ligase (tetradecenoate transport via vectoral Co-A coupling)
   ATP [cytosol] + Coenzyme A [cytosol] + H+ [periplasm] + Tetradecenoate (n-C14:1) [periplasm] → AMP [cytosol] + H+ [cytosol] + Diphosphate [cytosol] + Tetradecenoyl-CoA (n-C14:1CoA) [cytosol]
   Genes: EcolC_1930 or EcolC_1828

89. Fatty-acid-CoA thioesterase (tetradecenoate)
   H2O + Tetradecenoyl-CoA (n-C14:1CoA) → Coenzyme A + H+ + Tetradecenoate (n-C14:1)  (cytosol)
   Genes: EcolC_3163

90. Fatty-acid-CoA ligase (hexadecanoate transport via vectoral Co-A coupling)
   ATP [cytosol] + Coenzyme A [cytosol] + H+ [periplasm] + Hexadecanoate (n-C16:0) [periplasm] → AMP [cytosol] + H+ [cytosol] + Palmitoyl-CoA (n-C16:0CoA) [cytosol] + Diphosphate [cytosol]
   Genes: EcolC_1930 or EcolC_1828

91. Fatty-acid-CoA thioesterase (hexadecanoate), EC 3.1.2.22, 3.1.2.2
   H2O + Palmitoyl-CoA (n-C16:0CoA) → Coenzyme A + H+ + Hexadecanoate (n-C16:0)  (cytosol)
   Genes: EcolC_3163

92. Fatty-acid-CoA ligase (hexadecenoate transport via vectoral Co-A coupling)
   ATP [cytosol] + Coenzyme A [cytosol] + H+ [periplasm] + Hexadecenoate (n-C16:1) [periplasm] → AMP [cytosol] + H+ [cytosol] + Hexadecenoyl-CoA (n-C16:1CoA) [cytosol] + Diphosphate [cytosol]
   Genes: EcolC_1828 or EcolC_1930

93. Fatty-acid-CoA thioesterase (hexadecenoate)
   H2O + Hexadecenoyl-CoA (n-C16:1CoA) → Coenzyme A + H+ + Hexadecenoate (n-C16:1)  (cytosol)
   Genes: EcolC_3163

94. Fatty-acid-CoA ligase (octadecanoate transport via vectoral Co-A coupling)
   ATP [cytosol] + Coenzyme A [cytosol] + H+ [periplasm] + Octadecanoate (n-C18:0) [periplasm] → AMP [cytosol] + H+ [cytosol] + Diphosphate [cytosol] + Stearoyl-CoA (n-C18:0CoA) [cytosol]
   Genes: EcolC_1930 or EcolC_1828

95. Fatty-acid-CoA thioesterase (octadecanoate), EC 3.1.2.2
   H2O + Stearoyl-CoA (n-C18:0CoA) → Coenzyme A + H+ + Octadecanoate (n-C18:0)  (cytosol)
   Genes: EcolC_3163

96. Fatty-acid-CoA ligase (octadecenoate transport via vectoral Co-A coupling)
   ATP [cytosol] + Coenzyme A [cytosol] + H+ [periplasm] + Octadecenoate (n-C18:1) [periplasm] → AMP [cytosol] + H+ [cytosol] + Octadecenoyl-CoA (n-C18:1CoA) [cytosol] + Diphosphate [cytosol]
   Genes: EcolC_1828 or EcolC_1930

97. Fatty-acid-CoA thioesterase (octadecenoate)
   H2O + Octadecenoyl-CoA (n-C18:1CoA) → Coenzyme A + H+ + Octadecenoate (n-C18:1)  (cytosol)
   Genes: EcolC_3163

98. Fatty-acid-CoA ligase (hexanoate transport via vectoral Co-A coupling)
   ATP [cytosol] + Coenzyme A [cytosol] + H+ [periplasm] + Hexanoate (n-C6:0) [periplasm] → AMP [cytosol] + H+ [cytosol] + Hexanoyl-CoA (n-C6:0CoA) [cytosol] + Diphosphate [cytosol]
   Genes: EcolC_1828 or EcolC_1930

99. Fatty-acid-CoA thioesterase (hexanoate)
   H2O + Hexanoyl-CoA (n-C6:0CoA) → Coenzyme A + H+ + Hexanoate (n-C6:0)  (cytosol)
   Genes: EcolC_3163

100. Fatty-acid-CoA ligase (octanoate transport via vectoral Co-A coupling)
   ATP [cytosol] + Coenzyme A [cytosol] + H+ [periplasm] + Octanoate (n-C8:0) [periplasm] → AMP [cytosol] + H+ [cytosol] + Octanoyl-CoA (n-C8:0CoA) [cytosol] + Diphosphate [cytosol]
   Genes: EcolC_1828 or EcolC_1930

101. Fatty-acid-CoA thioesterase (octanoate)
   H2O + Octanoyl-CoA (n-C8:0CoA) → Coenzyme A + H+ + Octanoate (n-C8:0)  (cytosol)
   Genes: EcolC_3163

102. Glucosamine-1-phosphate N-acetyltransferase, EC 2.3.1.4, 2.3.1.157
   Acetyl-CoA + D-Glucosamine 1-phosphate → N-Acetyl-D-glucosamine 1-phosphate + Coenzyme A + H+  (cytosol)
   Genes: EcolC_4264

103. UDP-N-acetylglucosamine diphosphorylase, EC 2.7.7.23
   N-Acetyl-D-glucosamine 1-phosphate + H+ + UTP → Diphosphate + UDP-N-acetyl-D-glucosamine  (cytosol)
   Genes: EcolC_4264

104. UDP-N-acetylglucosamine:undecaprenylphosphate N-acetylglucosamine -1-phosphate transferase
   UDP-N-acetyl-D-glucosamine + Undecaprenyl phosphate → UMP + Undecaprenyl diphospho N-acetyl-glucosamine  (cytosol)
   Genes: EcolC_4219

105. UDP-N-acetyl-D-mannosaminuronic acid transferase, EC 2.4.1.180
   UDP-N-acetyl-D-mannosaminouronate + Undecaprenyl diphospho N-acetyl-glucosamine → H+ + UDP + Undecaprenyl-diphospho-N-acetylglucosamine-N-acetylmannosaminuronate  (cytosol)
   Genes: EcolC_4208

106. DTDP-N-4-acetamido-4,6-dideoxy-D-galactose transferase, EC 2.4.1.325
   DTDP-4-acetamido-4,6-dideoxy-D-galactose + Undecaprenyl-diphospho-N-acetylglucosamine-N-acetylmannosaminuronate → DTDP + H+ + Undecaprenyl-diphospho N-acetylglucosamine-N-acetylmannosaminuronate-N-acetamido-4,6-dideoxy-D-galactose  (cytosol)
   Genes: EcolC_4210

107. UDP-N-acetylglucosamine 2-epimerase, EC 5.1.3.14
   UDP-N-acetyl-D-glucosamine ⇌ UDP-N-acetyl-D-mannosamine  (cytosol)
   Genes: EcolC_4217

108. UDP-N-acetyl-D-mannosamine oxidoreductase, EC 1.1.1.336
   H2O + 2 Nicotinamide adenine dinucleotide + UDP-N-acetyl-D-mannosamine → 3 H+ + 2 Nicotinamide adenine dinucleotide - reduced + UDP-N-acetyl-D-mannosaminouronate  (cytosol)
   Genes: EcolC_4216

109. UDP-N-acetylglucosamine 1-carboxyvinyltransferase, EC 2.5.1.7
   Phosphoenolpyruvate + UDP-N-acetyl-D-glucosamine → Phosphate + UDP-N-acetyl-3-O-(1-carboxyvinyl)-D-glucosamine  (cytosol)
   Genes: EcolC_0511

110. UDP-N-acetylenolpyruvoylglucosamine reductase, EC 1.3.1.98
   H+ + Nicotinamide adenine dinucleotide phosphate - reduced + UDP-N-acetyl-3-O-(1-carboxyvinyl)-D-glucosamine → Nicotinamide adenine dinucleotide phosphate + UDP-N-acetylmuramate  (cytosol)
   Genes: EcolC_4048

111. UDP-N-acetylmuramoyl-L-alanine synthetase, EC 6.3.2.8
   L-Alanine + ATP + UDP-N-acetylmuramate → ADP + H+ + Phosphate + UDP-N-acetylmuramoyl-L-alanine  (cytosol)
   Genes: EcolC_3566

112. UDP-N-acetylmuramoyl-L-alanyl-D-glutamate synthetase, EC 6.3.2.9
   ATP + D-Glutamate + UDP-N-acetylmuramoyl-L-alanine → ADP + H+ + Phosphate + UDP-N-acetylmuramoyl-L-alanyl-D-glutamate  (cytosol)
   Genes: EcolC_3569

113. UDP-N-acetylmuramoyl-L-alanyl-D-glutamyl-meso-2,6-diaminopimelate synthetase, EC 6.3.2.13
   Meso-2,6-Diaminoheptanedioate + ATP + UDP-N-acetylmuramoyl-L-alanyl-D-glutamate → ADP + H+ + Phosphate + UDP-N-acetylmuramoyl-L-alanyl-D-gamma-glutamyl-meso-2,6-diaminopimelate  (cytosol)
   Genes: EcolC_3572

114. Glucose-1-phosphate thymidylyltransferase, EC 2.7.7.24
   DTTP + D-Glucose 1-phosphate + H+ → DTDPglucose + Diphosphate  (cytosol)
   Genes: EcolC_1603 or EcolC_4214

115. DTDPglucose 4,6-dehydratase, EC 4.2.1.46
   DTDPglucose → DTDP-4-dehydro-6-deoxy-D-glucose + H2O  (cytosol)
   Genes: EcolC_4215 or EcolC_1601

116. DTDP-4-amino-4,6-dideoxy-D-glucose transaminase, EC 2.6.1.59
   DTDP-4-dehydro-6-deoxy-D-glucose + L-Glutamate → 2-Oxoglutarate + DTDP-4-amino-4,6-dideoxy-D-galactose  (cytosol)
   Genes: EcolC_4212

117. DTDP-4-amino-4,6-dideoxy-D-glucose acetyltransferase, EC 2.3.1.210
   Acetyl-CoA + DTDP-4-amino-4,6-dideoxy-D-galactose → Coenzyme A + DTDP-4-acetamido-4,6-dideoxy-D-galactose + H+  (cytosol)
   Genes: EcolC_4213

118. UTP-glucose-1-phosphate uridylyltransferase (irreversible), EC 2.7.7.9, 2.7.7.64
   D-Glucose 1-phosphate + H+ + UTP → Diphosphate + UDPglucose  (cytosol)
   Genes: EcolC_2391

119. UDPglucose 6-dehydrogenase, EC 1.1.1.22
   H2O + 2 Nicotinamide adenine dinucleotide + UDPglucose → 3 H+ + 2 Nicotinamide adenine dinucleotide - reduced + UDP-D-glucuronate  (cytosol)
   Genes: EcolC_1614

120. Glutamine-fructose-6-phosphate transaminase, EC 2.6.1.16
   D-Fructose 6-phosphate + L-Glutamine → D-Glucosamine 6-phosphate + L-Glutamate  (cytosol)
   Genes: EcolC_4265

121. Phosphoglucosamine mutase, EC 5.4.2.10
   D-Glucosamine 1-phosphate ⇌ D-Glucosamine 6-phosphate  (cytosol)
   Genes: EcolC_0524

122. Glutamate racemase, EC 5.1.1.3
   D-Glutamate ⇌ L-Glutamate  (cytosol)
   Genes: EcolC_4049

123. Myo-inositol 1-phosphatase, EC 3.1.3.25
   H2O + 1D-myo-Inositol 1-phosphate → Myo-Inositol + Phosphate  (cytosol)
   Genes: EcolC_1144

124. DTDP-4-dehydrorhamnose reductase, EC 1.1.1.133
   DTDP-4-dehydro-6-deoxy-L-mannose + H+ + Nicotinamide adenine dinucleotide phosphate - reduced → DTDP-L-rhamnose + Nicotinamide adenine dinucleotide phosphate  (cytosol)
   Genes: EcolC_1602

125. Undecaprenyl-diphosphatase
   H2O + Undecaprenyl diphosphate → H+ + Phosphate + Undecaprenyl phosphate  (cytosol)
   Genes: EcolC_2801 or EcolC_2348 or EcolC_0642

126. Undecaprenyl phosphate 4-amino-4-deoxy L-arabinose synthase
   Undecaprenyl phosphate + Uridine 5''-diphospho-{beta}-4-deoxy-4-amino-L-arabinose → Undecaprenyl phosphate-4-amino-4-deoxy-L-arabinose + UDP  (cytosol)
   Genes: EcolC_1395

127. Undecaprenyl-diphosphatase (periplasm)
   H2O + Undecaprenyl diphosphate → H+ + Phosphate + Undecaprenyl phosphate  (periplasm)
   Genes: EcolC_2348 or EcolC_0642 or EcolC_2801

128. GDP-4-dehydro-6-deoxy-D-mannose epimerase, EC 5
   GDP-4-dehydro-6-deoxy-D-mannose → GDP-4-oxo-L-fucose  (cytosol)
   Genes: EcolC_1589

129. GDP-4-oxo-L-fucose reductase, EC 1.1.1.271
   GDP-4-oxo-L-fucose + H+ + Nicotinamide adenine dinucleotide phosphate - reduced → GDP-L-fucose + Nicotinamide adenine dinucleotide phosphate  (cytosol)
   Genes: EcolC_1589

130. GDP-mannose mannosyl hydrolase
   GDP-D-mannose + H2O → GDP + H+ + D-Mannose  (cytosol)
   Genes: EcolC_1590

131. GDP-mannose phyrophosphatase, EC 3.6.1.-, 3.6.1.21
   GDP-D-mannose + H2O → GMP + 2 H+ + D-Mannose 1-phosphate  (cytosol)
   Genes: EcolC_1210

132. Mannose-1-phosphate guanylyltransferase (GDP), EC 2.7.7.22
   GDP + H+ + D-Mannose 1-phosphate → GDP-D-mannose + Phosphate  (cytosol)
   Genes: EcolC_1592

133. GDP-D-mannose dehydratase, EC 4.2.1.47
   GDP-D-mannose → GDP-4-dehydro-6-deoxy-D-mannose + H2O  (cytosol)
   Genes: EcolC_1588

Genes: EcolC_4210, EcolC_2508, EcolC_1329, EcolC_2506, EcolC_2642, EcolC_3480, EcolC_0879, EcolC_2507, EcolC_3251, EcolC_3565, EcolC_4219, EcolC_4208, EcolC_1239, EcolC_1238, EcolC_2337, EcolC_3229, EcolC_3163, EcolC_1828, EcolC_1930, EcolC_4264, EcolC_1603, EcolC_4214, EcolC_2391, EcolC_1589, EcolC_1590, EcolC_1210, EcolC_4265, EcolC_4049, EcolC_1588, EcolC_1592, EcolC_1144, EcolC_3570, EcolC_0524, EcolC_4213, EcolC_4212, EcolC_1602, EcolC_4215, EcolC_1601, EcolC_3572, EcolC_4216, EcolC_4217, EcolC_0511, EcolC_3567, EcolC_3569, EcolC_3566, EcolC_4048, EcolC_2801, EcolC_2348, EcolC_0642, EcolC_1614, EcolC_3571, EcolC_1395